ANB1 (SGD:S000003808)
Organism: Saccharomyces cerevisiae S288C
Type: Gene Ontology causal activity model

Annotated activities:
- ANB1 has RNA binding [sequence alignment: PMID 19120453]
- ANB1 acts in translational frameshifting [genetic interaction: PMID 19424157]
- ANB1 acts in cytoplasmic translational termination [sequence alignment: PMID 19424157]
- ANB1 acts in cytoplasmic translational elongation [genetic interaction: PMID 19424157]
- ANB1 has ribosome binding [sequence alignment: PMID 16215987]
- ANB1 has translation elongation factor activity [sequence alignment: PMID 19424157]
Other statements:
- ANB1 (located in cytosolic ribosome) [direct assay: PMID 27196944]